MNXR132301: non-specific serine/threonine protein kinase

Reaction: Arg-Pro-Arg-Ala-Gly-Ser-Phe (MNXM167091) + ATP (MNXM3) = Arg-Pro-Arg-Ala-Gly-Ser-phosphate-Phe (MNXM167092) + ADP (MNXM40333)
Not balanced or not checked.
Compounds:
- Arg-Pro-Arg-Ala-Gly-Ser-Phe (MNXM167091; sabiorkM:29314)
- ATP (MNXM3; chebi:30616), C10H12N5O13P3, charge -4, SMILES NC1=NC=NC2=C1N=CN2[C@@H]1O[C@H](COP(=O)([O-])OP(=O)([O-])OP(=O)([O-])[O-])[C@@H](O)[C@H]1O
- Arg-Pro-Arg-Ala-Gly-Ser-phosphate-Phe (MNXM167092; sabiorkM:29313)
- ADP (MNXM40333; chebi:456216), C10H12N5O10P2, charge -3, SMILES NC1=NC=NC2=C1N=CN2[C@@H]1O[C@H](COP(=O)([O-])OP(=O)([O-])[O-])[C@@H](O)[C@H]1O
EC numbers: 2.7.11.1 (non-specific serine/threonine protein kinase)

The same reaction in each source database:
- SABIO-RK 13750: ATP + Arg-Pro-Arg-Ala-Gly-Ser-Phe = ADP + Arg-Pro-Arg-Ala-Gly-Ser-phosphate-Phe
